MNXR171906: reaction in the MetaNetX namespace

Reaction: hexadecanoate + NH4(+) = hexadecanamide + H2O
Mass and charge balanced.
Compounds:
- hexadecanoate (MNXM108; chebi:7896), C16H31O2, charge -1, SMILES CCCCCCCCCCCCCCCC(=O)[O-]
- NH4(+) (MNXM729302; chebi:28938), H4N, charge 1, SMILES [H][N+]([H])([H])[H]
- hexadecanamide (MNXM67516; chebi:74475), C16H33NO, charge 0, SMILES CCCCCCCCCCCCCCCC(N)=O
- H2O (WATER; mnx:WATER), H2O, charge 0, SMILES [H]O[H]

The same reaction in each source database:
- Rhea 62984: hexadecanamide + H2O = hexadecanoate + NH4(+)
